MNXR207209: reaction in the MetaNetX namespace

Reaction: L-citrulline [side 1] + L-tryptophan [side 2] = L-citrulline [side 2] + L-tryptophan [side 1]
Mass and charge balanced. Transport between compartments.

The same reaction in each source database:
- VMH r2061: L-tryptophan [cytosol] + L-citrulline [extracellular] => L-citrulline [cytosol] + L-tryptophan [extracellular]
